dihydrocarveol dehydrogenase
Rhea reaction RHEA:32399

Enzyme classification: EC 1.1.1.296, dihydrocarveol dehydrogenase
Equation: (1S,2R,4S)-neodihydrocarveol + NAD(+) = (1S,4S)-dihydrocarvone + NADH + H(+)
Left side:
- (1S,2R,4S)-neodihydrocarveol [(−)-neodihydrocarveol]: CHEBI:158; formula C10H18O, charge 0; SMILES C=C(C)[C@H]1CC[C@H](C)[C@H](O)C1
- NAD(+) [NAD(1−)]: CHEBI:57540; formula C21H26N7O14P2, charge -1; SMILES NC(=O)c1ccc[n+]([C@@H]2O[C@H](COP(=O)([O-])OP(=O)([O-])OC[C@H]3O[C@@H](n4cnc5c(N)ncnc54)[C@H](O)[C@@H]3O)[C@@H](O)[C@H]2O)c1
Right side:
- (1S,4S)-dihydrocarvone [(−)-dihydrocarvone]: CHEBI:168; formula C10H16O, charge 0; SMILES C=C(C)[C@H]1CC[C@H](C)C(=O)C1
- NADH [NADH(2−)]: CHEBI:57945; formula C21H27N7O14P2, charge -2; SMILES NC(=O)C1=CN([C@@H]2O[C@H](COP(=O)([O-])OP(=O)([O-])OC[C@H]3O[C@@H](n4cnc5c(N)ncnc54)[C@H](O)[C@@H]3O)[C@@H](O)[C@H]2O)C=CC1
- H(+) [hydron]: CHEBI:15378; formula H, charge 1; SMILES [H+]
Reaction SMILES (left to right): C=C(C)[C@H]1CC[C@H](C)[C@H](O)C1.NC(=O)C1=CC=C[N+]([C@@H]2O[C@H](COP(=O)([O-])OP(=O)([O-])OC[C@H]3O[C@@H](N4C=NC5=C4N=CN=C5N)[C@H](O)[C@@H]3O)[C@@H](O)[C@H]2O)=C1>>C=C(C)[C@H]1CC[C@H](C)C(=O)C1.NC(=O)C1=CN([C@@H]2O[C@H](COP(=O)([O-])OP(=O)([O-])OC[C@H]3O[C@@H](N4C=NC5=C4N=CN=C5N)[C@H](O)[C@@H]3O)[C@@H](O)[C@H]2O)C=CC1.[H+]
Status: approved, chemically balanced.
Cross-references: MetaCyc RXN-9430
Specific form of: dihydrocarveol + NAD(+) = dihydrocarvone + NADH + H(+) (RHEA:32387)

Literature: PMID:10832640
